Thiamine diphosphate biosynthesis in Carboxydothermus hydrogenoformans (strain ATCC BAA-161 / DSM 6008 / Z-2901)

Class: Cofactor biosynthesis

Member: Phosphomethylpyrimidine synthase, gene thiC (CHY_0747), UniProt Q3AE33, EC 4.1.99.17
  5-amino-1-(5-phospho-beta-D-ribosyl)imidazole + S-adenosyl-L-methionine = 4-amino-2-methyl-5-(phosphooxymethyl)pyrimidine + CO + 5'-deoxyadenosine + formate + L-methionine + 3 H(+) [RHEA:24840]
  Cofactors: [4Fe-4S] cluster
  Function: Catalyzes the synthesis of the hydroxymethylpyrimidine phosphate (HMP-P) moiety of thiamine from aminoimidazole ribotide (AIR) in a radical S-adenosyl-L-methionine (SAM)-dependent reaction.
  Evidence for the pathway: by sequence model

Sub-pathway: 4-methyl-5-(2-phosphoethyl)-thiazole from 5-(2-hydroxyethyl)-4-methylthiazole
Step 1 of 1: Hydroxyethylthiazole kinase, gene thiM (CHY_0748), UniProt Q3AE32, EC 2.7.1.50
  5-(2-hydroxyethyl)-4-methylthiazole + ATP = 4-methyl-5-(2-phosphooxyethyl)-thiazole + ADP + H(+) [RHEA:24212]
  Cofactors: Mg(2+)
  Function: Catalyzes the phosphorylation of the hydroxyl group of 4-methyl-5-beta-hydroxyethylthiazole (THZ).
  Evidence for the pathway: by sequence model
